Reaction: H2O + Phenanthrene-9,10-oxide <-> trans-9(S),10(S)-Dihydrodiolphenanthrene (SABIO-RK)